RHEA:56772: zeaxanthin 4-ketolase

Enzyme classification: EC 1.14.99.64, zeaxanthin 4-ketolase
Equation: all-trans-adonixanthin + 2 AH2 + 2 O2 = all-trans-(3S,3'S)-astaxanthin + 2 A + 3 H2O
Left side:
- all-trans-adonixanthin [adonixanthin]: CHEBI:80217; formula C40H54O3, charge 0; SMILES CC1=C(/C=C/C(C)=C/C=C/C(C)=C/C=C/C=C(C)/C=C/C=C(C)/C=C/C2=C(C)C(=O)[C@@H](O)CC2(C)C)C(C)(C)C[C@H](O)C1
- 2 x AH2 [hydrogen donor]: CHEBI:17499; formula H2R, charge 0; SMILES [H]*[H]
- 2 x O2 [dioxygen]: CHEBI:15379; formula O2, charge 0; SMILES O=O
Right side:
- all-trans-(3S,3'S)-astaxanthin [astaxanthin]: CHEBI:40968; formula C40H52O4, charge 0; SMILES CC1=C(/C=C/C(C)=C/C=C/C(C)=C/C=C/C=C(C)/C=C/C=C(C)/C=C/C2=C(C)C(=O)[C@@H](O)CC2(C)C)C(C)(C)C[C@H](O)C1=O
- 2 x A [hydrogen acceptor]: CHEBI:13193; formula R, charge 0; SMILES *
- 3 x H2O [water]: CHEBI:15377; formula H2O, charge 0; SMILES O
Reaction SMILES (left to right): CC1=C(/C=C/C(C)=C/C=C/C(C)=C/C=C/C=C(C)/C=C/C=C(C)/C=C/C2=C(C)C(=O)[C@@H](O)CC2(C)C)C(C)(C)C[C@H](O)C1.[H]*[H].[H]*[H].O=O.O=O>>CC1=C(/C=C/C(C)=C/C=C/C(C)=C/C=C/C=C(C)/C=C/C=C(C)/C=C/C2=C(C)C(=O)[C@@H](O)CC2(C)C)C(C)(C)C[C@H](O)C1=O.*.*.[H]O[H].[H]O[H].[H]O[H]
Status: approved, chemically balanced.
Cross-references: MetaCyc RXN-8190; KEGG R07573

Enzymes curated in Swiss-Prot (1 proteins, 1 organisms):
- Chlamydomonas reinhardtii (Chlamydomonas smithii): BKT, Zeaxanthin 4-ketolase (Q4VKB4; physiological direction left-to-right; experimental; PMID:21398427, PMID:22526507)

Literature: PMID:21398427, PMID:22526507
